BROWN_UVR8_HY5_UP
Arabidopsis thaliana, PlantGSEA

Induced regulated by UVR8 and HY5 (Table S2 PubmedID:16330762)

UV-B radiation in sunlight has diverse effects on humans, animals, plants, and microorganisms. UV-B can cause damage to molecules and cells, and consequently organisms need to protect against and repair UV damage to survive in sunlight. In plants, low nondamaging levels of UV-B stimulate transcription of genes involved in UV-protective responses. However, remarkably little is known about the underlying mechanisms of UV-B perception and signal transduction. Here we report that Arabidopsis UV RESISTANCE LOCUS 8 (UVR8) is a UV-B-specific signaling component that orchestrates expression of a range of genes with vital UV-protective functions. Moreover, we show that UVR8 regulates expression of the transcription factor HY5 specifically when the plant is exposed to UV-B. We demonstrate that HY5 is a key effector of the UVR8 pathway, and that it is required for survival under UV-B radiation. UVR8 has sequence similarity to the eukaryotic guanine nucleotide exchange factor RCC1, but we found that it has little exchange activity. However, UVR8, like RCC1, is located principally in the nucleus and associates with chromatin via histones. Chromatin immunoprecipitation showed that UVR8 associates with chromatin in the HY5 promoter region, providing a mechanistic basis for its involvement in regulating transcription. We conclude that UVR8 defines a UV-B-specific signaling pathway in plants that orchestrates the protective gene expression responses to UV-B required for plant survival in sunlight.

Authors: Liming Lai and Xijin Ge
Collection: Literature

Genes (71):
TMAC2, SPS1, CYP72A15, GPX6, SIGE, FLS1, FTSH8, AT2G23910, GPX7, AT3G10910, AT5G19850, AT1G16260, AT4G03020, ECT8, MAPKKK14, RUP2, PHT3;3, AT2G25530, AT1G06000, ABCI20, AT5G62210, SDH2-1, PDX2, ADR1, UGT84A1,
LPR1, SDH1-1, COX15, AT3G57020, GR1, ABCI21, SQE3, AT2G41040, AT3G17800, AT5G04830, DBP1, F3H, PDX1L4, SPS2, DFR, ELIP2, ELI3-2, LZF1, RSR4, HY5, DDB2, AT3G44450, PUB22, MES9, ABC1,
AT5G42760, SWEET2, AT3G07700, AT4G15680, AT1G03495, ELIP1, TT5, AT4G27570, CRY3, UGT78D2, RUP1, ftsh10, AT1G73650, AT3G52740, AT3G56290, FADA, CHIL, TT4, PDC2, PHR1, GSTF12
